Type: protein
Organism: Homo sapiens

Curated causal relations that act on it:
- PRKD1 (Serine/threonine-protein kinase D1) up-regulates the activity of [this protein] by phosphorylation at Ser18 (TPLHRRAsTPLPLSP).
  Evidence (PMID 22076634; Homo sapiens, HeLa cell; done): We found that activation of protein kinase D1, a protein kinase downstream of α(1)-adrenergic signaling, leads to direct phosphorylation of [this protein] at Ser18. This results in an increase of the channel activity and plasma membrane expression observed by using a combination of electrophysiology, live cell confocal microscopy, and immunohistochemistry in heterologous expression system and neonatal cardiomyocytes.

Regulated entity: REM1
Identifier: O75628
Protein name: GTP-binding protein REM 1